IRF5: innate immunity interactions
Curated in InnateDB. Organism: Homo sapiens.

- IRF5 physically associates with IL12B promoter (physical association; IL12B DNA). chromatin immunoprecipitation assay, monocyte, peripheral blood, PMID 24532789
- IRF5 physically associates with MYD88 (physical association). unspecified method, epithelial cell, embryonic kidney cell line, PMID 16236719
- IRF5 physically associates with SGTA (physical association). coimmunoprecipitation, epithelial cell, embryonic kidney cell line, PMID 21988832